Reaction: 5-dehydrofumagillol + H(+) + NADPH = fumagillol + NADP(+)
Mass and charge balanced.

The same reaction in each source database:
- KEGG: Fumagillol + NADP+ <=> 5-Dehydrofumagillol + NADPH + H+
- MetaCyc: fumagillol + NADP+ <= 5-dehydrofumagillol + NADPH + H+
- Rhea: fumagillol + NADP(+) = 5-dehydrofumagillol + NADPH + H(+)

Names: fumagillol:NADP+ 5-oxidoreductase; 5-dehydrofumagillol 5-reductase
EC numbers: 1.1.1.437 (5-dehydrofumagillol 5-reductase)
Source identifiers: KEGG R13106, MetaCyc RXN-23555, Rhea 74707
MetaNetX MNXR202155
